MNXR167315: reaction in the MetaNetX namespace

Reaction: (4Z,7Z,10Z,13Z,16Z,19Z)-docosahexaenoyl-CoA + 1-hexadecanoyl-sn-glycero-3-phosphocholine = 1-hexadecanoyl-2-(4Z,7Z,10Z,13Z,16Z,19Z-docosahexaenoyl)-sn-glycero-3-phosphocholine + CoA
Mass and charge balanced.
Compounds:
- (4Z,7Z,10Z,13Z,16Z,19Z)-docosahexaenoyl-CoA (MNXM1104405; chebi:74298), C43H62N7O17P3S, charge -4, SMILES CC/C=C\C/C=C\C/C=C\C/C=C\C/C=C\C/C=C\CCC(=O)SCCNC(=O)CCNC(=O)[C@H](O)C(C)(C)COP(=O)([O-])OP(=O)([O-])OC[C@H]1O[C@@H](N2C=NC3=C2N=CN=C3N)[C@H](O)[C@@H]1OP(=O)([O-])[O-]
- 1-hexadecanoyl-sn-glycero-3-phosphocholine (MNXM1107742; chebi:72998), C24H50NO7P, charge 0, SMILES CCCCCCCCCCCCCCCC(=O)OC[C@@H](O)COP(=O)([O-])OCC[N+](C)(C)C
- 1-hexadecanoyl-2-(4Z,7Z,10Z,13Z,16Z,19Z-docosahexaenoyl)-sn-glycero-3-phosphocholine (MNXM69346; chebi:74963), C46H80NO8P, charge 0, SMILES CC/C=C\C/C=C\C/C=C\C/C=C\C/C=C\C/C=C\CCC(=O)O[C@H](COC(=O)CCCCCCCCCCCCCCC)COP(=O)([O-])OCC[N+](C)(C)C
- CoA (MNXM727276; chebi:57287), C21H32N7O16P3S, charge -4, SMILES CC(C)(COP(=O)([O-])OP(=O)([O-])OC[C@H]1O[C@@H](N2C=NC3=C2N=CN=C3N)[C@H](O)[C@@H]1OP(=O)([O-])[O-])[C@@H](O)C(=O)NCCC(=O)NCCS

The same reaction in each source database:
- Rhea 37475: (4Z,7Z,10Z,13Z,16Z,19Z)-docosahexaenoyl-CoA + 1-hexadecanoyl-sn-glycero-3-phosphocholine = 1-hexadecanoyl-2-(4Z,7Z,10Z,13Z,16Z,19Z-docosahexaenoyl)-sn-glycero-3-phosphocholine + CoA
